Ortholog: 7-deoxyloganate 7-hydroxylase
KEGG ortholog K23276
Symbol: CYP72A224
EC: 1.14.14.85

Reactions catalysed:
* Deoxyloganin + [Reduced NADPH---hemoprotein reductase] + Oxygen <=> Loganin + [Oxidized NADPH---hemoprotein reductase] + H2O (R03556)
* 7-Deoxyloganate + [Reduced NADPH---hemoprotein reductase] + Oxygen <=> Loganate + [Oxidized NADPH---hemoprotein reductase] + H2O (R05832)

Pathways:
* Monoterpenoid biosynthesis (map00902)
* Metabolic pathways (map01100)
* Biosynthesis of secondary metabolites (map01110)

Functional classification:
* KEGG Orthology (KO) > Brite Hierarchies > Protein families: metabolism > Cytochrome P450
* Enzymes > 1. Oxidoreductases > 1.14  Acting on paired donors, with incorporation or reduction of molecular oxygen > 1.14.14  With reduced flavin or flavoprotein as one donor, and incorporation of one atom of oxygen into the other donor > 1.14.14.85  7-deoxyloganate 7-hydroxylase
* Cytochrome P450 > Cytochrome P450, plant type > CYP72 family

Cross-references:
* GO: 0050595

References:
* Miettinen K et al. The seco-iridoid pathway from Catharanthus roseus. Nat Commun 5:3606 (2014) doi:10.1038/ncomms4606
